Genome of Medicago polymorpha provides insights into its edibility and nutritional value as a vegetable and forage legume
The genome of Medicago polymorpha provides insights into its edibility and nutritional value as a vegetable and forage legume. Jiawen Cui, et al. Hortic Res. 2021;8:47. PMC7917105, F4

Heatmaps showing the expression levels of lignin-biosynthesis-related genes at various growth stages. The expression values (FPKM) at the row scale were normalized. Higher mRNA expression levels are indicated by red, and lower mRNA expression levels are indicated by blue, whereas nonexpressed mRNAs are shown in gray; column diagrams show the levels of metabolites in the lignin biosynthetic pathway

Text mining of the figure suggests these Homo sapiens genes: SI, CAD, COMT
